Ligand: scw
Organism: Drosophila melanogaster
Protein name: Protein screw

Receptors in cell-cell communication lists:
put (Receptor protein serine/threonine kinase put): listed by FlyPhoneDB, FlyPhoneDB2; TGF beta signaling pathway; high rank; annotation
sax: listed by FlyPhoneDB, FlyPhoneDB2; TGF beta signaling pathway; high rank; annotation
tkv: listed by FlyPhoneDB, FlyPhoneDB2; TGF beta signaling pathway; high rank; annotation
wit: listed by FlyPhoneDB, FlyPhoneDB2; TGF beta signaling pathway; high rank; annotation